Organism: Pseudomonas aeruginosa PAO1
Location: Cytoplasm
General function: Involved in [formate-C-acetyltransferase]-activating enzyme activity
Specific function: Activation of anaerobic ribonucleoside-triphosphate reductase under anaerobic conditions by generation of an organic free radical, using S-adenosylmethionine and reduced flavodoxin as cosubstrates to produce 5'-deoxy-adenosine

Metabolites:
5'-Deoxyadenosine; Adenosine triphosphate; Cytidine triphosphate; dATP; dCTP; Deoxyuridine triphosphate; dGTP; Guanosine triphosphate; Hydrogen ion; L-Methionine; S-Adenosylmethionine; Uridine triphosphate; Water

Gene Ontology:
Component: cell part; cytoplasm; intracellular part
Function: 4 iron, 4 sulfur cluster binding; binding; catalytic activity; iron-sulfur cluster binding; metal cluster binding; oxidoreductase activity; [formate-C-acetyltransferase]-activating enzyme activity
Process: cellular metabolic process; metabolic process; oxidation reduction; oxygen and reactive oxygen species metabolic process

Protein: Anaerobic ribonucleoside-triphosphate reductase-activating protein (nrdG, PA1919); also called Class III anaerobic ribonucleotide reductase small component